Organism: Homo sapiens
Source: PhosphoSitePlus regulatory sites

Modified sites with a known effect (2):
- S385 phosphorylation: GGSSRGNsRPGTPSA | domain TFIIF_alpha | function: activity, inhibited | process: transcription, inhibited | note: slows down RNA pol II elongation | PMID 10428810
- T389 phosphorylation: RGNSRPGtPSAEGGS | domain TFIIF_alpha | function: activity, inhibited | process: transcription, inhibited | note: slows down RNA pol II elongation | PMID 10428810

Protein: GTF2F1 (general transcription factor IIF subunit 1)
Protein type: EC 2.7.11.1; KINASE; Kinase, protein; Transcription initiation complex
UniProt: P35269
